# Nr2c1, nuclear receptor subfamily 2, group C, member 1 (Mus musculus)

Lipid-related gene in the LIPID MAPS Proteome Database (LMP005329). Gene ID 22025. UniProt Q505F1.

Synonyms: 4831444H07Rik; 80.3; Eenr; TR2; Tr2-11
Map Location: 10 C2 10 48.81 cM
Disruption Phenotype: No visible phenotype. Mice exhibit normal spermatogenesis and testis development, as well as normal central nervous system development. NR2C1 and NR2C2 double null mutants result in early embryonic lethality and increased apoptosis. Embryos die around 7.5 dpc. {ECO:0000269 PubMed:12052874, ECO:0000269 PubMed:19131575}.
Function: Orphan nuclear receptor. Binds the IR7 element in the promoter of its own gene in an autoregulatory negative feedback mechanism. Primarily repressor of a broad range of genes including ESR1 and RARB. Together with NR2C2, forms the core of the DRED (direct repeat erythroid-definitive) complex that represses embryonic and fetal globin transcription. Binds to hormone response elements (HREs) consisting of two 5'-AGGTCA-3' half site direct repeat consensus sequences (By similarity). Also activator of OCT4 gene expression. Plays a fundamental role in early embryogenesis and regulates embryonic stem cell proliferation and differentiation. Mediator of retinoic acid-regulated preadipocyte proliferation. {ECO:0000250, ECO:0000269 PubMed:11463856, ECO:0000269 PubMed:12093744, ECO:0000269 PubMed:16130175, ECO:0000269 PubMed:16317770, ECO:0000269 PubMed:17187077, ECO:0000269 PubMed:17389641, ECO:0000269 PubMed:17431400, ECO:0000269 PubMed:17974920, ECO:0000269 PubMed:19131575, ECO:0000269 PubMed:8530418, ECO:0000269 PubMed:8858600, ECO:0000269 PubMed:9071982, ECO:0000269 PubMed:9774688}.
Induction: By ciliary neurotrophic factor (CNTF). Repressed by vitamin A. Induced by retinoic acid. {ECO:0000269 PubMed:19131575, ECO:0000269 PubMed:9694834}.
Ptm: Phosphorylated on several serine and threonine residues. Phosphorylation on Thr-210, stimulated by all-trans retinoic acid (atRA) mediates PML location and sumoylation in proliferating cells which then modulates its association with effector molecules, KAT2B and NRIP1. Phosphorylation on Ser-568 by PKC is important for protein stability and function as activator of RARB.
Ptm: Sumoylation requires both PIAS1 and UBE2I. Sumoylation appears to dissociate NR2C1 from the PML nuclear bodies. Enhances the interaction with NRIP1 but inhibits interaction with KAT2B. In proliferating cells, stimulation by all-trans retinoic acid, activation of MAPK1-mediated phosphorylation and recruitment to PML bodies with subsequent sumoylation, suppresses OCT4 expression.
Similarity: Belongs to the nuclear hormone receptor family. NR2 subfamily.
Similarity: Contains 1 nuclear receptor DNA-binding domain.
Subcellular Location: Nucleus. Nucleus, PML body. Note=Recruited by HDAC3, after all-trans retinoic acid stimulated MAPK1-mediated Thr-210 phosphorylation, to PML bodies for subsequent sumoylation.
Subunit: Homodimer. Heterodimer; with NR2C2 which is required for chromatin remodeling and for binding to promoter regions such as globin DR1 repeats. Interacts with ESR1; the interaction prevents homodimerization of ESR1 and suppresses its transcriptional activity and cell growth (By similarity). Interacts with NRIP1 (via its LXXLL motifs); the interaction provides corepressor activity. Interacts with HDAC3 (via the DNA-binding domain); the interaction recruits phosphorylated NR2C1 to PML bodies for sumoylation. Interacts with HDAC4 (via the DNA-binding domain). Interacts with PIAS1; the interaction is required for sumoylation of NR2C1. Interacts with UBE2I; the interaction is required for sumoylation of NR2C1. Interacts with KAT2B; the interaction acts as a corepressor of gene expression. {ECO:0000250, ECO:0000269 PubMed:11463856, ECO:0000269 PubMed:16317770, ECO:0000269 PubMed:17187077, ECO:0000269 PubMed:18682553, ECO:0000269 PubMed:19204783, ECO:0000269 PubMed:9774688}.
Tissue Specificity: Isoform 1 is highly expressed in the adlumenal compartment of the seminiferous tubule of adult testes (at protein level) and in the eyes of newborn animals. Weakly expressed in other adult organs including the seminal vesicle, prostate, ovary, adrenal gland, heart, thymus, placenta and brain. Expressed during embryonic stages in developing eyes, brain and cartilage primordia (at protein level). Also expressed in the developing spinal motor neurons and in the sympathetic-, parasympathetic- and sensory ganglia of the embryonic PNS. Expressed in the developing neural epithelia of the inner ear, nasal cavity, tongue and retina. At day 16.5, expressed in various tissues including kidney and intestine. In contrast, isoform 2 is widely expressed at a low level throughout the adult testis. {ECO:0000269 PubMed:12052874, ECO:0000269 PubMed:8530418, ECO:0000269 PubMed:8595902, ECO:0000269 PubMed:8858600, ECO:0000269 PubMed:9071982, ECO:0000269 PubMed:9504722, ECO:0000269 PubMed:9694834}.
GO function: DNA binding (IDA); histone deacetylase binding (IPI); protein homodimerization activity (IPI); sequence-specific DNA binding (IEA); sequence-specific DNA binding transcription factor activity (IEA); steroid hormone receptor activity (IEA); zinc ion binding (IEA)
GO process: negative regulation of transcription, DNA-templated (IDA); negative regulation of transcription from RNA polymerase II promoter (IDA); positive regulation of retinoic acid receptor signaling pathway (IDA); transcription, DNA-templated (IEA)
GO component: nucleus (IDA); PML body (IDA)
Domains: Nuclear hormone receptor, ligand-binding; Nuclear hormone receptor, ligand-binding, core; Steroid hormone receptor; Zinc finger, NHR/GATA-type; Zinc finger, nuclear hormone receptor-type